Phytoceramide
KEGG compound C12145
Also called: Ceramide II; N-Acyl-4-hydroxysphinganine; (4R)-4-Hydroxysphinganine ceramide

[Properties]
* Formula: C19H38NO4R

[Reactions]
* Dihydroceramide + 2 Ferrocytochrome b5 + Oxygen + 2 H+ <=> Phytoceramide + 2 Ferricytochrome b5 + H2O (R06526, EC 1.14.18.5)
* C26-CoA + Phytosphingosine <=> CoA + Phytoceramide (R06527, EC 2.3.1.297)
* Phytoceramide + H2O <=> Fatty acid + Phytosphingosine (R06528, EC 3.5.1.23)
* Phytoceramide + 2 Ferrocytochrome b5 + Oxygen + 2 H+ <=> (2'R)-2'-Hydroxyphytoceramide + 2 Ferricytochrome b5 + H2O (R11001, EC 1.14.18.6)
* Phytoceramide + 2 Ferrocytochrome b5 + Oxygen + 2 H+ <=> (4R,8E)-4-Hydroxysphing-8-enine ceramide + 2 Ferricytochrome b5 + 2 H2O (R11009, EC 1.14.19.29)
* Phytoceramide + 2 Ferrocytochrome b5 + Oxygen + 2 H+ <=> (4R,8Z)-4-Hydroxysphing-8-enine ceramide + 2 Ferricytochrome b5 + 2 H2O (R11010, EC 1.14.19.29)

[Pathways]
* Sphingolipid metabolism (map00600)
* Metabolic pathways (map01100)

[Classification]
* Lipids > SP  Sphingolipids > SP02 Ceramides > SP0203 N-acyl-4-hydroxysphinganines (phytoceramides)

[Comment]
* Generic compound in reaction hierarchy

[Cross-references]
* PubChem: 14292
* ChEBI: 31998
